Pathway: guanine degradation
Organism: Bacillus subtilis (strain 168)

Class: Purine metabolism

Sub-pathway: xanthine from guanine
Step 1 of 1: Guanine deaminase, gene guaD (BSU13170), UniProt O34598, EC 3.5.4.3
  guanine + H2O + H(+) = xanthine + NH4(+) [RHEA:14665]
  Cofactors: Zn(2+)
